EC 1.2.1.24, succinate-semialdehyde dehydrogenase (NAD+) (SABIO-RK enzyme)
Other names: succinate-semialdehyde:NAD+ oxidoreductase; succinate semialdehyde dehydrogenase (NAD+); succinic semialdehyde dehydrogenase (NAD+); succinyl semialdehyde dehydrogenase (NAD+); succinate semialdehyde:NAD+ oxidoreductase
Class: Oxidoreductases > Acting on the aldehyde or oxo group of donors > With NAD(+) or NADP(+) as acceptor

Reactions measured:
- NAD+ + H2O + Acetaldehyde <-> NADH + H+ + Acetate
- NAD+ + H2O + L-Glutamate 5-semialdehyde <-> NADH + H+ + L-Glutamate
- NAD+ + H2O + Succinate semialdehyde <-> NADH + H+ + Succinate
- NAD+ + H2O + N2-Succinyl-L-glutamate 5-semialdehyde <-> NADH + H+ + N2-Succinyl-L-glutamate
- NAD+ + H2O + Butanal <-> NADH + H+ + Butanoate
- NAD+ + H2O + Pentanal <-> NADH + H+ + Pentanoate
- NAD+ + H2O + p-Nitrobenzaldehyde <-> NADH + H+ + p-Nitrobenzoate
- NADH + H+ + m-Nitrobenzaldehyde <-> NAD+ + m-Nitrobenzyl alcohol
- NAD+ + H2O + Propanal <-> NADH + H+ + Propanoate
- NAD+ + H2O + Succinate semialdehyde methyl ester <-> NADH + H+ + Methyl hydrogen succinate
- NAD+ + H2O + trans-1-Formyl-cyclopropan-2-carboxylic acid <-> NADH + H+ + trans-1,2-Cyclopropanedicarboxylic acid